Reaction: 3'-Phosphoadenylyl sulfate + Phenol <-> Adenosine 3',5'-bisphosphate + Aryl sulfate (SABIO-RK)